Ano6 (MGI:MGI:2145890)
GO-CAM causal activity model. Organism: Mus musculus.

Annotated activities:
- Ano6 has identical protein binding; input Ano6 [PMID 23576756]
- Ano6 has intracellularly calcium-gated chloride channel activity [PMID 20056604]
- Ano6 has intracellularly calcium-gated chloride channel activity; occurs in dendritic cell [PMID 23159814]
- Ano6 acts causally upstream of or within calcium activated phosphatidylcholine scrambling (occurs in fetal thymocyte) [PMID 23532839]
- Ano6 acts causally upstream of or within not phosphatidylserine exposure on apoptotic cell surface (occurs in osteoblast) [PMID 22936354]
- Ano6 acts causally upstream of or within chloride transport [PMID 20056604]
- Ano6 acts causally upstream of or within calcium activated galactosylceramide scrambling (occurs in fetal thymocyte) [PMID 23532839]
- Ano6 acts causally upstream of or within calcium activated phospholipid scrambling (occurs in fetal thymocyte) [PMID 23532839]
- Ano6 acts causally upstream of or within calcium activated phospholipid scrambling (occurs in osteoblast) [PMID 22936354]
- Ano6 acts causally upstream of or within chloride transport (occurs in dendritic cell) [PMID 23159814]
- Ano6 acts causally upstream of or within bone mineralization involved in bone maturation (occurs in skeleton) [PMID 22936354]
- Ano6 acts causally upstream of or within dendritic cell chemotaxis (occurs in dendritic cell) [PMID 23159814]
- Ano6 acts causally upstream of or within not phosphatidylserine exposure on apoptotic cell surface (occurs in fetal thymocyte) [PMID 23532839]
- Ano6 acts causally upstream of or within not phosphatidylserine exposure on apoptotic cell surface (occurs in experimentally modified cell in vitro) [PMID 23532839]
- Ano6 acts causally upstream of or within calcium activated phosphatidylserine scrambling (occurs in fetal thymocyte) [PMID 23532839]
- Ano6 has not intracellularly calcium-gated chloride channel activity; occurs in experimentally modified cell in vitro [PMID 23532839]
- Ano6 has not intracellularly calcium-gated chloride channel activity; occurs in fetal thymocyte [PMID 23532839]
- Ano6 has phospholipid scramblase activity; occurs in fetal thymocyte [PMID 23532839]